MNXR172986: 15218

Reaction: (R)-lactate [side 1] + Na(+) [side 1] = (R)-lactate [side 2] + Na(+) [side 2]
Mass and charge balanced. Transport between compartments.

The same reaction in each source database:
- SABIO-RK 15218#1 (15218): Na+ [inside] + D-Lactate [inside] <=> Na+ [outside] + D-Lactate [outside]
